Equation: 6-lactoyl-5,6,7,8-tetrahydropterin + NADP(+) = 6-pyruvoyl-5,6,7,8-tetrahydropterin + NADPH + H(+)
Left side:
- 6-lactoyl-5,6,7,8-tetrahydropterin [(6R)-6-lactoyl-5,6,7,8-tetrahydropterin]: CHEBI:136565; formula C9H13N5O3, charge 0; SMILES CC(O)C(=O)[C@H]1CNc2nc(N)[nH]c(=O)c2N1
- NADP(+) [NADP(3−)]: CHEBI:58349; formula C21H25N7O17P3, charge -3; SMILES NC(=O)c1ccc[n+]([C@@H]2O[C@H](COP(=O)([O-])OP(=O)([O-])OC[C@H]3O[C@@H](n4cnc5c(N)ncnc54)[C@H](OP(=O)([O-])[O-])[C@@H]3O)[C@@H](O)[C@H]2O)c1
Right side:
- 6-pyruvoyl-5,6,7,8-tetrahydropterin [(R)-dyspropterin]: CHEBI:136564; formula C9H11N5O3, charge 0; SMILES CC(=O)C(=O)[C@H]1CNc2nc(N)[nH]c(=O)c2N1
- NADPH [NADPH(4−)]: CHEBI:57783; formula C21H26N7O17P3, charge -4; SMILES NC(=O)C1=CN([C@@H]2O[C@H](COP(=O)([O-])OP(=O)([O-])OC[C@H]3O[C@@H](n4cnc5c(N)ncnc54)[C@H](OP(=O)([O-])[O-])[C@@H]3O)[C@@H](O)[C@H]2O)C=CC1
- H(+) [hydron]: CHEBI:15378; formula H, charge 1; SMILES [H+]
Reaction SMILES (left to right): [H][C@]1(C(=O)C(C)O)CNC2=C(N1)C(=O)NC(N)=N2.NC(=O)C1=CC=C[N+]([C@@H]2O[C@H](COP(=O)([O-])OP(=O)([O-])OC[C@H]3O[C@@H](N4C=NC5=C4N=CN=C5N)[C@H](OP(=O)([O-])[O-])[C@@H]3O)[C@@H](O)[C@H]2O)=C1>>[H][C@]1(C(=O)C(C)=O)CNC2=C(N1)C(=O)NC(N)=N2.NC(=O)C1=CN([C@@H]2O[C@H](COP(=O)([O-])OP(=O)([O-])OC[C@H]3O[C@@H](N4C=NC5=C4N=CN=C5N)[C@H](OP(=O)([O-])[O-])[C@@H]3O)[C@@H](O)[C@H]2O)C=CC1.[H+]
Status: approved, chemically balanced.
Specific form of: a secondary alcohol + NADP(+) = a ketone + NADPH + H(+) (RHEA:19257)

Literature: PMID:4004850

Enzyme classification: EC 1.1.1.220, 6-pyruvoyltetrahydropterin 2'-reductase
Gene Ontology function: GO:0047028 6-pyruvoyltetrahydropterin 2'-reductase activity
Cross-references: MetaCyc 1.1.1.220-RXN; KEGG R04285
Comment: RHEA:11772 part of RHEA:32627
Rhea entry RHEA:11772.
